MNXR163100: Transport of TrpThrtyr, Extracellular

Reaction: PMF (MNXM01) [side 1] + Tryptophanyl-Threonyl-Tyrosine (MNXM744951) [side 1] = PMF (MNXM01) [side 2] + Tryptophanyl-Threonyl-Tyrosine (MNXM744951) [side 2]
Mass and charge balanced. Transport between compartments.
Compounds:
- PMF (MNXM01; mnx:PMF), H, charge 1, SMILES [H+]
- Tryptophanyl-Threonyl-Tyrosine (MNXM744951; biggM:trpthrtyr), C24H28N4O6, charge 0, SMILES C[C@@H](O)[C@H](NC(=O)[C@H](N)CC1=CNC2=C1C=CC=C2)C(=O)N[C@H](CC1=CC=C(O)C=C1)C(=O)O

The same reaction in each source database:
- BiGG TRPTHRTYRt (Transport of TrpThrtyr, Extracellular): H+ [cytosol] + Tryptophanyl-Threonyl-Tyrosine [cytosol] = H+ [extracellular] + Tryptophanyl-Threonyl-Tyrosine [extracellular]
